EC 2.1.1.284: 8-demethylnovobiocic acid C8-methyltransferase (BRENDA)
Reaction: S-adenosyl-L-methionine + 8-demethylnovobiocic acid = S-adenosyl-L-homocysteine + novobiocic acid
Class: Transferases > Transferring one-carbon groups > Methyltransferases
Synonyms: NovO
MetaCyc pathways: novobiocin biosynthesis

Protein:
- Streptomyces niveus [Pacholec 2005]

Natural substrates and products:
- S-adenosyl-L-methionine + 8-demethylnovobiocic acid -> S-adenosyl-L-homocysteine + novobiocic acid (the enzyme is involved in the biosynthesis of the aminocoumarin antibiotic, novobiocin); Streptomyces niveus [Pacholec 2005]

Substrates and products:
- S-adenosyl-L-methionine + 8-demethylnovobiocic acid -> S-adenosyl-L-homocysteine + novobiocic acid; Streptomyces niveus [Pacholec 2005]

Inhibitors (-):
- no substrate inhibition is observed at 2 mM S-adenosyl-L-methionine; Streptomyces niveus [Pacholec 2005]

KM:
- 0.0265 mM for 8-demethylnovobiocic acid (pH 8.5, temperature not specified in the publication); Streptomyces niveus [Pacholec 2005]

kcat:
- 0.5 s-1 for 8-demethylnovobiocic acid (pH 8.5, temperature not specified in the publication); Streptomyces niveus [Pacholec 2005]

Function:
- physiological function (the enzyme is involved in the biosynthesis of the aminocoumarin antibiotic, novobiocin); Streptomyces niveus [Pacholec 2005]

Molecular weight:
- 26500 Da; Streptomyces niveus [Pacholec 2005]

pH optimum:
- 8.5 (Tris-HCl buffer); Streptomyces niveus [Pacholec 2005]

Cloning:
- expression in Escherichia coli; Streptomyces niveus [Pacholec 2005]

Names used:
- NovO; Streptomyces niveus [Pacholec 2005]

References:
[Pacholec 2005] Pacholec, M.; Tao, J.; Walsh, C.T. CouO and NovO: C-methyltransferases for tailoring the aminocoumarin scaffold in coumermycin and novobiocin antibiotic biosynthesis (2005), Biochemistry, 44, 14969-14976.